A KEGG ortholog group

Pathways
- NOD-like receptor signaling pathway (map04621)

Diseases
- Inflammatory bowel disease (IBD) (H01227)

Name of this ortholog: caspase recruitment domain-containing protein 8
KEGG ortholog K12801
Symbol: CARD8, CARDINAL

Genes in model organisms
- Homo sapiens (human): CARD8

References
- Razmara M et al. CARD-8 protein, a new CARD family member that regulates caspase-1 activation and apoptosis. J Biol Chem 277:13952-8 (2002) doi:10.1074/jbc.M107811200
